# hsa-miR-181a-5p (part 1 of 2)

Organism: Homo sapiens
Source: miRTarBase
Content: experimentally tested microRNA to target interactions; genes are those of the organism named

Repressed targets with strong evidence (80):
- HSPA5 (heat shock protein family A (Hsp70) member 5): Luciferase reporter assay, Microarray, qRT-PCR (site GAACTTAAGTCTCGAATGTA); PMID 35715868
- PBX3 (PBX homeobox 3): Luciferase reporter assay, qRT-PCR, Western blot (site UACUGAGAAACAUUUUGAAUGUU, UACUGAGAAGUGUUUCAGGCACU); PMID 22251480
- GPR78 (G protein-coupled receptor 78): Luciferase reporter assay; PMID 23085757
- COL16A1 (collagen type XVI alpha 1 chain): Luciferase reporter assay, qRT-PCR, Western blot (site UCUGUGACAGGUUGUGAAUGUU); PMID 23238588
- IFNG (interferon gamma): qRT-PCR, Luciferase reporter assay, Western blot (site CTGAGCCA); PMID 24704866
- MTMR3 (myotubularin related protein 3): Luciferase reporter assay (site tggcaacacagtttgaacgtg, cactagggtcactttctgaatgta); qRT-PCR, Western blot; PMID 22971574, 28447759
- RNF2 (ring finger protein 2): Luciferase reporter assay, Microarray, qRT-PCR, Western blot (site AGCUUUGUGCUUAGAGAAUGUAU, AGCUUUGUGCUUAGACUUACAAU); PMID 21840484
- ATG5 (autophagy related 5): Immunoblot, Luciferase reporter assay, qRT-PCR; qRT-PCR, Western blot (site 5'gcUGGCUGUCCAUAUUGAAUGUu3', 5'aucccauaauaaaaaUGAAUGUu3'); Luciferase reporter assay, Western blotting, qRT-PCR, Immunocytochemistry (ICC); PMID 23322078, 26589846, 35029026
- ATG2B (autophagy related 2B): Luciferase reporter assay, Western blotting, qRT-PCR, Immunocytochemistry (ICC) (site GGGGGUUUGAGAAAGUGAAUGUU); PMID 35029026
- RUNX1 (RUNX family transcription factor 1): Luciferase reporter assay (site ggggaaaugaaugug, ggggaaaacaucugg); Luciferase reporter assay, Western blotting, qRT-PCR (site uuguucuaggggaaaUGAAUGUg); PMID 26580398, 36604945
- CDX2 (caudal type homeobox 2): Luciferase reporter assay; PMID 19585654
- STAT3 (signal transducer and activator of transcription 3): qRT-PCR, Western blot; PMID 24329418
- BAX (BCL2 associated X, apoptosis regulator): Luciferase reporter assay, Western blot; PMID 26028030
- KAT2B (lysine acetyltransferase 2B): Western blot, Luciferase reporter assay; PMID 18728182
- SAMHD1 (SAM and HD domain containing deoxynucleoside triphosphate triphosphohydrolase 1): Flow, Luciferase reporter assay, qRT-PCR, Western blot; PMID 25890101
- MAP2K1 (mitogen-activated protein kinase kinase 1): Luciferase reporter assay, Microarray, qRT-PCR, Western blot (site ACAGUGAAAUUUUGGUGAAUGUG, UAAAUGGAAUUAUUUUGAAUGUC); PMID 23911747
- PPP3CA (protein phosphatase 3 catalytic subunit alpha): Luciferase reporter assay (site CAGGUGUUUUAAGAC-UGAAUGUU); PMID 23677691
- ZNF763 (zinc finger protein 763): Luciferase reporter assay, Microarray, Western blot; PMID 20591824
- NRAS (NRAS proto-oncogene, GTPase): Luciferase reporter assay, qRT-PCR, Western blot; PMID 27517749
- HRAS (HRas proto-oncogene, GTPase): Luciferase reporter assay, qRT-PCR, Western blot, Reporter assay (site UCUUACCAAUUGUGAAUGUU, GUUUGUCAUCCCUGAUGAAUGUA); PMID 21167132
- PRKN (parkin RBR E3 ubiquitin protein ligase): Luciferase reporter assay, qRT-PCR, Western blot; PMID 27281615
- TWIST1 (twist family bHLH transcription factor 1): Luciferase reporter assay; PMID 24148247
- PTPN22 (protein tyrosine phosphatase non-receptor type 22): Luciferase reporter assay, Western blot (site UCAAUGCCAGCUUUAUUAAGGGUGU, ACUCUCCUGGAUUCUGGAGGAUG); PMID 17382377
- PROX1 (prospero homeobox 1): Luciferase reporter assay, qRT-PCR, Western blot (site CGCUCUUUUGAAUGUAUGGAUAGAA, CGCUCUUUUAUCAGUAUGGAUAGAA); Luciferase reporter assay, qRT-PCR, Western blot (site 5'CGCTCTTTTGAATGTAT3', 5'CGCTCTTTTATCTATAT3'); PMID 20558617, 25706394
- TGFBR1 (transforming growth factor beta receptor 1): Luciferase reporter assay, qRT-PCR, Western blot (site GUUUCCUUGAUUCAGACUUUGAAUGUA, GUAGUAAUAUUCCA.AAAGAAUGUA); PMID 22714950
- CBLB (Cbl proto-oncogene B): Luciferase reporter assay, Western blotting, qRT-PCR (site GAGAUGGGAAAAACCUGAAUGUA); PMID 32612385
- BCL2 (BCL2 apoptosis regulator): Luciferase reporter assay, qRT-PCR, Western blot, Reporter assay;Western blot;Other (site UCUGUAUUAACUUUGGAAUGUAC, ACAUGUUAGAAGCAAUGAAUGUA); Luciferase reporter assay (site UCUGUAUUAACUUUGGAAUGUAC); Luciferase reporter assay, qRT-PCR, Western blot (site ACAUGUUAGAAGCAAUGAAUGUA, ACAUGUUAGAAGCAAUGACCCUA); Immunoblot, Luciferase reporter assay, qRT-PCR, Western blot (site AAUAAAAAGUUUCAGGAAUGUAU, UCUGUAUUAACGUUGGAAUGUAC); Luciferase reporter assay; Luciferase reporter assay, qRT-PCR, Western blot (site ---acauguuagaagcaaugaaugua---); Immunoblot, qRT-PCR, Western blot; Luciferase reporter assay, qRT-PCR, Western blot (site UCA-C-G-A--A-CGUU-GAAUGU, UCA-C-G-A--A-CGUU-CGCAGA); Luciferase reporter assay, qRT-PCR, Western blot, Immunoblot, Other, Reporter assay;Western blot;Other, microarray; PMID 20162574, 22285729, 22209977, 21958558, 22610076, 24335172, 24002437, 27802900, 20204284, 31541355
- AHR (aryl hydrocarbon receptor): qRT-PCR, Western blot; PMID 24329418
- NLK (nemo like kinase): Luciferase reporter assay; PMID 19585654
- E2F5 (E2F transcription factor 5): Immunohistochemistry, Luciferase reporter assay, qRT-PCR, Western blot (site AAAUAUUUAAAAUAAUGAAUGUA, AAAUAUUUAAAAUAACAGCGACA); PMID 24529171
- RGS5 (regulator of G protein signaling 5): ChIP-seq, qRT-PCR, Luciferase reporter assay; PMID 23308108
- RALA (RAS like proto-oncogene A): Flow, Luciferase reporter assay, Microarray, qRT-PCR, Western blot (site CAUUUAUCAUGGUCCUGAAUGUA, CAUUUAUCAUGGUCCUACUAGUA); PMID 22442671
- PTPN11 (protein tyrosine phosphatase non-receptor type 11): Luciferase reporter assay, Western blot (site UUCCCCAGCUGUGCCAUGAGUGU); PMID 17382377
- XIAP (X-linked inhibitor of apoptosis): Luciferase reporter assay; PMID 22610076
- PCYOX1 (prenylcysteine oxidase 1): Luciferase reporter assay, Western blotting, qRT-PCR (site ACTCAGTCCAGACGGCGGAGTGG); PMID 37076891
- BCL2L11 (BCL2 like 11): Luciferase reporter assay, qRT-PCR, Western blot (site AAUGGAAGUUUGUUGUGAAUGUA); Luciferase reporter assay (site AGUAAAUAUUUGUUGUGAAUGUA, AGUAAAUAUUUGUUGGAAUUCUA); PMID 20841506, 23241956
- MAPK1 (mitogen-activated protein kinase 1): Luciferase reporter assay, Microarray, qRT-PCR, Western blot (site AUUUUAUUAAGAAUCUGAAUGUU); Luciferase reporter assay, qRT-PCR, Western blot (site AAAAGAUGGAUUAUUUGAAUGUU, AAAAGAUGGAUUAUUUGUCAAUU); PMID 23911747, 27517749
- KRAS (KRas proto-oncogene, GTPase): Luciferase reporter assay, qRT-PCR, Western blot; Luciferase reporter assay, qRT-PCR, Western blot (site UUGUGUCAUCCCUGAUGAAUGUA, UUGUGUCAUCCCUGAUGUUCGUA); PMID 23752186, 27517749
- DDIT4 (DNA damage inducible transcript 4): Immunoblot, Luciferase reporter assay, qRT-PCR; Immunoblot, Luciferase reporter assay, qRT-PCR, Other, PAR-CLIP; PMID 21274007, 24038734
- NOTCH1 (notch receptor 1): Luciferase reporter assay, Western blot (site UUGGUC, AACAUUCAACGUCGGUGAGU); PMID 22916024
- DDX3X (DEAD-box helicase 3 X-linked): Luciferase reporter assay, qRT-PCR, Western blot (site AAAAACACUGGCACUUGAAUGUU); PMID 22492871
- HIPK2 (homeodomain interacting protein kinase 2): Immunoblot, Luciferase reporter assay, qRT-PCR; PMID 21274007
- PRKCD (protein kinase C delta): Luciferase reporter assay; Flow, Luciferase reporter assay, Microarray, qRT-PCR, Western blot; qRT-PCR, Luciferase reporter assay, Western blot (site UUGAAUGUA); PMID 24183997, 22847611, 25174404
- CDKN1B (cyclin dependent kinase inhibitor 1B): Luciferase reporter assay, Western blot, Reporter assay;Western blot;qRT-PCR (site UGCCUCUAAAAGCGUUGGAUGUAGCA, GGUGCUUGGGAGUUUUGAAUGUU); qRT-PCR, Western blot; PMID 19273599, 27534652
- INPP4B (inositol polyphosphate-4-phosphatase type II B): Luciferase reporter assay, qRT-PCR, Western blot; PMID 28224609
- ABCG2 (ATP binding cassette subfamily G member 2 (JR blood group)): Luciferase reporter assay, Microarray, qRT-PCR, Western blot (site AACUUACUGAUAUUCCUGUCUAGUGG, UGCUACAGCCAAGUGUUGUGUUUCUGUGUG); PMID 23780685
- CTDSPL (CTD small phosphatase like): qRT-PCR, Luciferase reporter assay, Western blot (site UUGAAUGUU, UGAAUGUU); PMID 25174404
- RASSF1 (Ras association domain family member 1): Luciferase reporter assay, Western blot; Luciferase reporter assay, qRT-PCR, Western blot; Luciferase reporter assay, qRT-PCR; PMID 26041820, 27384977, 27600004
- TIMP1 (TIMP metallopeptidase inhibitor 1): Luciferase reporter assay, qRT-PCR, Western blot (site AACCCUGUCUAGAAGGAAUGUAU); PMID 22492871
- WIF1 (Wnt inhibitory factor 1): Immunofluorescence, Immunohistochemistry, In situ hybridization, Luciferase reporter assay, Microarray, qRT-PCR, Western blot (site guUAACCUUUCAUGUGUUGAAUGUu, guUAACCUUUCAUGUGUAGUAAGAu); Luciferase reporter assay, Western blot (site ACCUUU CUA GUGUUGAAUGUUC); PMID 24755295, 28184923
- CCAT1 (colon cancer associated transcript 1): Luciferase reporter assay, Western blotting, qRT-PCR, Flow cytometry, Immunocytochemistry (ICC) (site ctTAATAGCTAGCTGGATGAATGTt); PMID 31599709
- DUSP5 (dual specificity phosphatase 5): Luciferase reporter assay, Western blot (site UUCCCGUAAACCCAUGUGAAUGU, ACUCACAGUAUCCUGAGUGCUGUGUGGAUGU); PMID 17382377
- IL33 (interleukin 33): Luciferase reporter assay, Western blotting, qRT-PCR (site gauaaaaauaaaagcaGAAUGUa); PMID 34978772
- FOS (Fos proto-oncogene, AP-1 transcription factor subunit): Luciferase reporter assay (site guugagguggucugaauguucugacauuaacaguuuuccaugaaaacg, guugaggugguccccaaacacugacauuaacaguuuuccaugaaaacg); PMID 22956783
- CEBPA (CCAAT enhancer binding protein alpha): Luciferase reporter assay; PMID 27673564
- MCL1 (MCL1 apoptosis regulator, BCL2 family member): Luciferase reporter assay; PMID 22610076
- TCF4 (transcription factor 4): Luciferase reporter assay, Western blot; PMID 28086904
- RAP1B (RAP1B, member of RAS oncogene family): Immunofluorescence, Luciferase reporter assay, qRT-PCR, Western blot (site CGAGUACUGUGGAUGUGAAUGUG, UAAUUACUUGCCACUUGAAUGUG); PMID 24573637
- PGR (progesterone receptor): Luciferase reporter assay, qRT-PCR, Western blot (site UGUGACACAAGAAAAUGAAUGUA); PMID 22492871
- CARD11 (caspase recruitment domain family member 11): Luciferase reporter assay, Western blotting, qRT-PCR, Flow cytometry; PMID 31662757
- RASSF6 (Ras association domain family member 6): Luciferase reporter assay, qRT-PCR, Western blot (site UGAAUCGUAGAAAAUUGAAUGUC, UGAAUCGUAGAAAAUUGAACACC); PMID 28043911
- CTNNB1 (catenin beta 1): Luciferase reporter assay, Western blot (site augucuuggaacauugGAAUGUU, augucuuggaacauugCUUACUU); Luciferase reporter assay, qRT-PCR, Immunofluorescence (site AUGUCUUGGAACAUUGGAAUGAUU); PMID 28086904, 35336965
- PRAP1 (proline rich acidic protein 1): Luciferase reporter assay (site GGCUCUGAUAUUCCAUGAAUGUA, CGUGACAGUGCCUGGGAAUGUAU); PMID 21779487
- TGFBRAP1 (transforming growth factor beta receptor associated protein 1): Luciferase reporter assay, qRT-PCR, Western blot (site CUAUGAAUGUACAUGGAAUGACCAGGCUCUAUGAAUGUA); PMID 22714950
- RGS16 (regulator of G protein signaling 16): Luciferase reporter assay, qRT-PCR, Western blot (site ACC AGA CTC TAC CTCTGAATGTG, ACC AGA CTC TAC CTCTATCAGTG); PMID 26013170
- EGR1 (early growth response 1): Luciferase reporter assay, qRT-PCR, Western blot; PMID 28077323
- GPD1L (glycerol-3-phosphate dehydrogenase 1 like): Luciferase reporter assay, qRT-PCR, Western blot (site UGUUAAAUGAACAUAUGAAUGUA, CUUCAGCCAAUCUGUGAAUGUA); PMID 28280258
- PLAG1 (PLAG1 zinc finger): Western blot, Luciferase reporter assay, Microarray; PMID 19692702
- KLF6 (KLF transcription factor 6): Luciferase reporter assay, qRT-PCR, Western blot (site GGAAAAAAAGUAGUUUGAAUGUU); Luciferase reporter assay, qRT-PCR, Western blot (site GGAAAAAAAGUAGUUUGAAUGUU, UGUUAUAUUUCUGUAUGAAUGUA); Luciferase reporter assay (site UGAAUGU); PMID 22581522, 25182666, 27673564
- DUSP6 (dual specificity phosphatase 6): Luciferase reporter assay, Western blot (site UUACCUCUGUACAAAAUUCUUCAGGGAGUGU, ACGAAACUGGAAGUGUGUGUAUGU); PMID 17382377
- SFRP4 (secreted frizzled related protein 4): Immunocytochemistry (ICC), Luciferase reporter assay, qRT-PCR; PMID 33574092
- SIRT1 (sirtuin 1): Immunoblot, Luciferase reporter assay, qRT-PCR (site UUUAGCAUGUCAAAAUGAAUGUU); Luciferase reporter assay (site uaggaacuuuagcaugucaaaaugaauguuuacuuguaaguc, uaggaacuuuagcaugucaaaauuacuuguaaguc); GFP reporter assay (site UUUAGCAUGUCAAAAUGAAUGU); PMID 22476949, 22228303, 26922183
- TERT (telomerase reverse transcriptase): GFP reporter assay, Luciferase reporter assay, qRT-PCR; PMID 25444904
- CDKN1A (cyclin dependent kinase inhibitor 1A): qRT-PCR, Western blot; PMID 27534652
- GATA6 (GATA binding protein 6): Luciferase reporter assay; PMID 19585654
- ATM (ATM serine/threonine kinase): Immunoblot, Luciferase reporter assay, qRT-PCR; Luciferase reporter assay, Western blot; Flow, Luciferase reporter assay, qRT-PCR, Western blot (site AUUGUGGGUUUUUUUGAAUGUU, AGAUUUUAGUACUAUUGAAUGUA); Luciferase reporter assay, qRT-PCR, Western blot (site UUGAAUGUA, ACUUACA); PMID 21274007, 23656790, 24531888, 26113450
- MEG3 (maternally expressed 3): Luciferase reporter assay, qRT-PCR, Western blot (site 5'GAUGUCCUGAAUGGAAGGAU3', 5'GCUUCUGGAAUGAGCAUGCUA3'); PMID 26253106
- PHLPP2 (PH domain and leucine rich repeat protein phosphatase 2): Luciferase reporter assay, Microarray, qRT-PCR, Western blot (site GUAUCUGUCUCCAGGUGAAUGUA, GUAUCUGUCUCCAGGACUUACAA); Luciferase reporter assay, qRT-PCR, Western blot (site UUGAAUGU); PMID 27915346, 28224609
- PTEN (phosphatase and tensin homolog): Luciferase reporter assay, Western blot (site UUGAAUGU, UAGUAAGU); Western blot; Luciferase reporter assay, qRT-PCR, Western blot (site ugaggguuuugauuUUGAAUGUu, ugaggguuuugauuCGUGCAACu); Western blotting, qRT-PCR (site UGAGGGUUUUGAUUUUGAAUGUU); PMID 26323677, 28322462, 28388883, 36463188
- TUSC3 (tumor suppressor candidate 3): Luciferase reporter assay, Western blot (site GGACTAGTGAAGATGTGATTTGGACCATGGCA, CGACGCGTGCTACTGGGCTTACTCATGTGAA); PMID 28288641

Tested and not found to be a functional target (2):
- CD4 (CD4 molecule): Flow, qRT-PCR, Western blot; PMID 23393335
- VEGFA (vascular endothelial growth factor A): Microarray, qRT-PCR, enzyme-linked immunosorbent assay; PMID 25106798

Weak evidence from CLASH, PMID 23622248 (39):
- BRCA1 (BRCA1 DNA repair associated)
- AKAP12 (A-kinase anchoring protein 12)
- HUWE1 (HECT, UBA and WWE domain containing E3 ubiquitin protein ligase 1)
- AP1M1 (adaptor related protein complex 1 subunit mu 1)
- MAZ (MYC associated zinc finger protein)
- TEAD4 (TEA domain transcription factor 4)
- UCHL1 (ubiquitin C-terminal hydrolase L1)
- FAM222B (family with sequence similarity 222 member B)
- KCTD2 (potassium channel tetramerization domain containing 2)
- LAMA3 (laminin subunit alpha 3)
- HOOK3 (hook microtubule tethering protein 3)
- ZEB2 (zinc finger E-box binding homeobox 2)
- RPS8 (ribosomal protein S8)
- FAT1 (FAT atypical cadherin 1)
- PPP1R9A (protein phosphatase 1 regulatory subunit 9A)
- SMG1 (SMG1 nonsense mediated mRNA decay associated PI3K related kinase)
- TNIP1 (TNFAIP3 interacting protein 1)
- PRRC2B (proline rich coiled-coil 2B)
- ZFP36L2 (ZFP36 like 2 zinc finger CCCH-type)
- HDAC6 (histone deacetylase 6)
- UBA2 (ubiquitin like modifier activating enzyme 2)
- MGAT5 (alpha-1,6-mannosylglycoprotein 6-beta-N-acetylglucosaminyltransferase)
- PHPT1 (phosphohistidine phosphatase 1)
- TMEM192 (transmembrane protein 192)
- PGD (phosphogluconate dehydrogenase)
- GANAB (glucosidase II alpha subunit)
- SIK2 (salt inducible kinase 2)
- KLHL15 (kelch like family member 15)
- PABPC1 (poly(A) binding protein cytoplasmic 1)
- RPL14 (ribosomal protein L14)
- OCA2 (OCA2 melanosomal transmembrane protein)
- PFKFB2 (6-phosphofructo-2-kinase/fructose-2,6-biphosphatase 2)
- STAG2 (STAG2 cohesin complex component)
- BLTP2 (bridge-like lipid transfer protein family member 2)
- DDX27 (DEAD-box helicase 27)
- MTCL1 (microtubule crosslinking factor 1)
- MT-ND2 (mitochondrially encoded NADH dehydrogenase 2)
- MACROH2A1 (macroH2A.1 histone)
- HNRNPAB (heterogeneous nuclear ribonucleoprotein A/B)

Weak evidence from HITS-CLIP, PMID 19536157 (12):
- PNKD (PNKD metallo-beta-lactamase domain containing)
- LAPTM4B (lysosomal protein transmembrane 4 beta)
- EN2 (engrailed homeobox 2)
- CENPO (centromere protein O)
- RNF187 (ring finger protein 187)
- KLHL24 (kelch like family member 24)
- VCAM1 (vascular cell adhesion molecule 1)
- ZNF449 (zinc finger protein 449)
- PDK3 (pyruvate dehydrogenase kinase 3)
- RLIM (ring finger protein, LIM domain interacting)
- ZNF597 (zinc finger protein 597)
- FAM13A (family with sequence similarity 13 member A)

Weak evidence from HITS-CLIP, PMID 21572407 (1):
RSBN1L
